EC 2.5.1.121: 5,10-dihydrophenazine-1-carboxylate 9-dimethylallyltransferase

Other names: 5,10-dihydrophenazine 1-carboxylate dimethylallyltransferase; dihydrophenazine-1-carboxylate dimethylallyltransferase
Class: Transferases (EC 2.-.-.-) > Transferring alkyl or aryl groups, other than methyl groups (EC 2.5.-.-) > Transferring alkyl or aryl groups, other than methyl groups (EC 2.5.1.-)
Reaction catalysed:
- 5,10-dihydrophenazine 1-carboxylate + dimethylallyl diphosphate = 5,10-dihydro-9-dimethylallylphenazine 1-carboxylate + diphosphate
Rhea reactions: 5,10-dihydrophenazine 1-carboxylate + dimethylallyl diphosphate = 5,10-dihydro-9-dimethylallylphenazine 1-carboxylate + diphosphate (RHEA:41580)
Comments:
- The enzyme is involved in the biosynthesis of prenylated phenazines by the bacterium Streptomyces anulatus.
- It is specific for both prenyl diphosphate and 5,10-dihydrophenazine 1-carboxylate.
Pathways recorded on its proteins:
- Antibiotic biosynthesis; phenazine biosynthesis (1)

Swiss-Prot proteins (1 in 1 organisms):
- Streptomyces anulatus (Streptomyces chrysomallus): ppzP (C4PWA1)
